Tafamidis (JAN/USAN/INN)
KEGG drug D09673
Also called: Vyndamax (TN); Vynmac (TN)

Properties
- Formula: C14H7Cl2NO3
- Exact mass: 306.9803
- Mol weight: 308.11

Efficacy
- Amyloidogenesis suppressant

Diseases
- Hereditary transthyretin-mediated amyloidosis

Targets
- TTR

Pathways of the targets
- Thyroid hormone synthesis (hsa04918)

Classification
- Anatomical Therapeutic Chemical (ATC) classification > N NERVOUS SYSTEM > N07 OTHER NERVOUS SYSTEM DRUGS > N07X OTHER NERVOUS SYSTEM DRUGS > N07XX Other nervous system drugs > N07XX08 Tafamidis
- USP drug classification > Genetic, Enzyme, or Protein Disorder: Replacement, Modifiers, Treatment > Tafamidis
- Therapeutic category of drugs in Japan > 2  Agents affecting individual organs > 21  Cardiovascular agents > 219  Miscellaneous > 2190  Miscellaneous
- Target-based classification of drugs > Transporters > Other transporters > Others > TTR
- New drug approvals in Europe [br08329.html] > European public assessment reports (EPAR) authorised medicine
- New drug approvals in Japan [br08318.html] > Drugs with new active ingredients

Comment
- Tafamidis stabilizes tetrameric form of the transthyretin
- Treatment of transthyretin-associated amyloidosis
- Therapeutic category: 2190
- ATC code: N07XX08
- Chemical structure group: DG01009
- Product (DG01009): D09673<JP> D09674<JP/US>

Cross-references
- CAS: 594839-88-0
- PubChem: 124490413
- ChEBI: 78538
- PDB-CCD: 3MI[PDBj]
- LigandBox: D09673
